Ethylmaleimide
Jaculus orientalis, Comparative Toxicogenomics Database, MeSH D005033

Ethylmaleimide results in decreased activity of protein:
- GPD1 (PMID 11952153)
